How Do Pollen Allergens Sensitize?
How Do Pollen Allergens Sensitize?. Svetlana V. Guryanova, et al. Front Mol Biosci. 2022;9:900533. PMC9245541, F2

Involvement of lipids and other hydrophobic molecules in pollen sensitization. 1) lipids may influence the transport of pollen allergens through respiratory epithelium by caveolar-dependent way; 2) lipids may affect the uptake rate of the allergen by DCs; 3) lipids may influence the rate of endolysosomal degradation in APCs; 4) pollen lipids act as chemoattractants and activators of granulocytes via upregulation of surface integrin CD11b; 5) inhibition of production of IL-12 by DCs via PPAR-γ dependent pathways, which leads to inhibition of NF-κB activation and results in reduced IL-12 production; 6) TLR ligands of pollen microbiome enhance Th1 and Th2 responses and decrease induction of Foxp3+ regulatory T cells; 7) microbial lipids induce maturation of immature DCs, which leads to expression of costimulatory CD80 and CD86 on DCs; 8) pollen-derived lipids upregulate CD1d and CD86 molecules on DCs; 9) DCs activate iNKT cells through a CD1d-dependent pathway. DC, dendritic cells; iNKT, invariant natural killer T cells; TLR, toll-like receptor. Figure was created with BioRender.com.

Possible Homo sapiens genes, matched automatically to the figure's text: CD4, CD28, CD80, CD1D, TSLP, IL25, IL33, CD86
Possible Mus musculus genes, matched automatically to the figure's text: Cd4, Cd28, Cd80, Tslp, Cd86
